Clinically proven natural products against breast cancer, with mechanistic insights
Clinically proven natural products against breast cancer, with mechanistic insights. MD. MAHMUDUL HASAN, et al. Oncol Res. 2025;33(7). PMC12215606, F4

Mechanistic view of garlic against breast cancer: Garlic extract fights against breast cancer by inducing apoptosis via DNA fragmentation and lowering S phase occupancy, which inhibits DNA synthesis. It triggers cell cycle checkpoints and apoptotic pathways, comprising the Bax, cytochrome c, and caspase cascades, resulting in cell death. Furthermore, garlic extract alters the epigenetic landscape by suppressing histone deacetylases, which increases anti-cancer gene expression [Bax = Bcl-2-associated X protein, APAF-1 = Apoptotic Protease Activating Factor 1, G0 Phase = Resting Phase in the Cell Cycle, G1 Phase = Growth Phase 1, S Phase = DNA Synthesis Phase, G2 Phase = Growth Phase 2, M Phase = Mitosis Phase, Caspase-3 = Cysteine-aspartic Acid Protease 3, Caspase-9 = Cysteine-aspartic Acid Protease 9]. Credit: bioRender
